# GW 791343 HYDROCHLORIDE
Type: chemical
Organism: Homo sapiens
Identifier: CID:9848159

Targets:
GW 791343 HYDROCHLORIDE (chemical) down-regulates P2RX7 by chemical inhibition. Other